Caption: Starvation effects on insulin signaling components and JH synthesis in the CA of mosquitoes. This scheme summarizes starvation-related changes of insulin/TOR pathway components and JH synthesis. Molecules in red color are downregulated (↓), while those in green are upregulated (↑). Phosphoinositide 3-kinase (PI3K) and TOR are involved in the transduction of insulin signaling in the CA []. A starvation-dependent decrease of insulin results in an increase of FOXO signaling that promotes activation of transcription of insulin receptor (INSr) and 4E-binding protein (4EBP). Transcripts levels for FOXO increase and mRNAs for JHAMT and TOR decrease. JH synthesis decreases, while increases of 4EBP inhibit translation and increases of INSr enhance insulin sensitivity, from [].
Paper: Juvenile Hormone Biosynthesis in Insects: What Is New, What Do We Know, and What Questions Remain?. Fernando G. Noriega. Int Sch Res Notices. 2014;2014:967361. PMC4897325, F3
Pathway figure: Starvation effects on insulin signaling components and JH synthesis in the CA of mosquitoes
